Pathway figure: Advances in Applications of Metabolomics in Pluripotent Stem Cell Research
Paper: Advances in Applications of Metabolomics in Pluripotent Stem Cell Research. Vijesh J. Bhute, et al. Curr Opin Chem Eng. 2017 Feb;15:36-43. PMC5513531, F1

Caption: Epigenetic regulation plays a significant role in maintaining the pluripotent state of PSCs. For example, histone methylation and acetylation is affected by specific metabolites. Stem cells also show increased abundance of unsaturated metabolites and inhibition of the eicosanoid pathway can assist in maintenance of pluripotency. During differentiation, metabolism shifts from glycolysis to oxidative phosphorylation or fatty acid oxidation accompanied by a reduction in unsaturated metabolites. Metabolic pathway regulation can drive maturation of hPSC-CMs and hPSC-derived hepatocytes. Abbrev. SAM: S-adenosyl methionine, NNMT: Nicotinamide N-Methyltransferase, 1-MN: 1-methylnicotinamide, CoA: coenzyme A, CM: cardiomyocyte
